CALCOCO1 (calcium binding and coiled-coil domain 1)
Signalling relations curated in SPIKE. Organism: Homo sapiens.

Upstream: MYC inhibits (-) CALCOCO1 by transcription regulation. MYC putative target genes [Zeller 2006, PMID 17093053]
Upstream: PIAS1 inhibits (-) CALCOCO1 by sumoylation [Yang 2008, PMID 18218142]
Downstream: CALCOCO1 activates (+) LEF/TCF-BETA CATENIN by physical interaction, acting on LEF/TCFs [Yang 2008, PMID 18218142]
Interacts with: CYTH3 (IP) [PMID 16189514, 16713569]; CRYBA2 (IP) [PMID 16189514, 16713569]; KRT15 (IP) [PMID 16189514, 16713569]; NDC80 (IP) [PMID 16189514, 16713569]; SH3GL3 (IP) [PMID 16169070, 16713569]; APTX (IP) [PMID 16713569]; TBC1D17 (IP) [PMID 16169070, 16713569]; FOSL1 (IP) [PMID 16189514, 16713569]